Biosynthesis of anthracimycin in Streptomyces sp. T676

Organism: Streptomyces sp. T676 (NCBI taxon 1691390)
Biosynthetic class: PKS
Locus: LN871452.1
Annotation: completeness unknown, quality questionable.

Compounds
anthracimycin: bioactivity: antibacterial, cytotoxic

Genes, in cluster order
atcA (CTQ34878.1; 515 aa, + strand): AtcA; major facilitator superfamily (MFS) transporter; 12 transmembrane helices. predicted role: transport
atcB (CTQ34879.1; 204 aa, + strand): AtcB; transcriptional regulator, TetR family. predicted role: regulatory
atcC (CTQ34880.1; 1108 aa, + strand): AtcC; trans-AT; acylhydrolase, acyltransferase (malonyl-CoA), FMN-dependent enoylreductase. predicted role: biosynthetic; domain order PKS_AT - PKS_AT; EC 1.3.1.9
atcD (CTQ34881.1; 6561 aa, + strand): AtcD; polyketide synthase, modules 1-4. predicted role: biosynthetic; domain order PKS_KS(Trans-AT-KS) - PKS_KR - PKS_PP - PKS_KS(Trans-AT-KS) - Trans-AT_docking - PKS_DH2 - PKS_KR - ACP - PKS_KS(Trans-AT-KS) - Trans-AT_docking - PKS_DH2 - PKS_KR - cMT - PKS_PP - PKS_ER - PKS_KS(Trans-AT-KS) - PKS_DHt - PKS_DH2
atcE (CTQ34882.1; 4468 aa, + strand): AtcE; polyketide synthase, modules 5-7. predicted role: biosynthetic; domain order PKS_PP - PKS_KS(Trans-AT-KS) - PKS_DHt - PKS_DH2 - PKS_KR - PKS_PP - PKS_KS(Trans-AT-KS) - PP-binding - Trans-AT_docking - PKS_PP - PKS_KS(Trans-AT-KS) - PKS_DHt - PKS_DH2 - PKS_KR - cMT - PKS_PP; EC 2.3.1.39
atcF (CTQ34883.1; 3869 aa, + strand): AtcF; polyketide synthase, modules 8-10. predicted role: biosynthetic; domain order PKS_KS(Trans-AT-KS) - PKS_DHt - PKS_DH2 - PKS_KR - PKS_PP - PKS_KS(Trans-AT-KS) - PKS_DHt - ACP - PKS_KS(Trans-AT-KS) - Trans-AT_docking - PP-binding - Thioesterase - cMT; EC 2.3.1.39
atcG (CTQ34884.1; 283 aa, + strand): AtcG; putative ABC transporter. predicted role: transport
atcH (CTQ34885.1; 249 aa, + strand): AtcH; putative antibiotic-transport ABC-transporter, leucine and valine rich protein, 6 transmembrane helices
atcI (CTQ34886.1; 235 aa, + strand): AtcI; hypothetical protein, 6 transmembrane helices

References: PMID 26349074